EC 3.6.1.23: dUTP diphosphatase (BRENDA) (part 6 of 12)
Reaction: dUTP + H2O = dUMP + diphosphate

Ki (continued):
- 0.0044 mM for 1-[6-(tritylamino)hexyl]pyrimidine-2,4(1H,3H)-dione (mutant enzyme I117A, at pH 8.0 and 25°); Plasmodium falciparum [Recio 2011]
- 0.0048 mM for 2',3'-dideoxy-3'-fluoro-5'-O-trityluridine (mutant enzyme K96A, at pH 8.0 and 25°); Plasmodium falciparum [Recio 2011]
- 0.005 mM for 1-[2-(acetamido)-4-(tert-butyldiphenylsilyloxy)butyl]uracil (pH and temperature not specified in the publication); Plasmodium falciparum [Baragana 2011]
- 0.005 mM for 2',3'-dideoxy-3'-fluoro-5'-O-trityluridine (pH 5.7-6.2, recombinant enzyme); Plasmodium falciparum [Whittingham 2005]
- 0.005 mM for 2',3'-dideoxy-3'-fluoro-5'-O-trityluridine (wild type enzyme, at pH 8.0 and 25°); Plasmodium falciparum [Recio 2011]
- 0.0052 mM for 1-[(Z)-4-trityloxy-2-butenyl]uracil; Homo sapiens [Nguyen 2006]
- 0.0055 mM for 1-[2-(acetamido)-4-(triphenylmethyl)aminobutyl]uracil (pH and temperature not specified in the publication); Plasmodium falciparum [Baragana 2011]
- 0.0056 mM for 1-[2-(N-methylpiperazine)amido-4-trityloxybutyl]uracil (pH and temperature not specified in the publication); Plasmodium falciparum [Baragana 2011]
- 0.0057 mM for 1-[2-(ethylamido)-4-(tert-butyldiphenylsilyloxy) butyl]uracil (pH and temperature not specified in the publication); Plasmodium falciparum [Baragana 2011]
- 0.0057 mM for 1-[4-hydroxy-3-(tritylaminomethyl)butyl]uracil; Homo sapiens [Nguyen 2006]
- 0.006 mM for 1-[(2E)-4-(trityloxy)but-2-en-1-yl]pyrimidine-2,4(1H,3H)-dione (mutant enzyme F46A, at pH 8.0 and 25°); Plasmodium falciparum [Recio 2011]
- 0.0065 mM for 1-[2-(carbobenzoxymethyl)-4-(triphenylmethyl)aminobutyl]uracil (pH and temperature not specified in the publication); Plasmodium falciparum [Baragana 2011]
- 0.0072 mM for 1-[2-(carboxy)-4-(triphenylmethyl)aminobutyl]uracil (pH and temperature not specified in the publication); Plasmodium falciparum [Baragana 2011]
- 0.0078 mM for 1-[2-(N,N-dimethylaminoethylamido)-4-trityloxybutyl]uracil (pH and temperature not specified in the publication); Plasmodium falciparum [Baragana 2011]
- 0.008 mM for 1-[[2-(trityloxy)ethoxy]methyl]pyrimidine-2,4(1H,3H)-dione (mutant enzyme I117A, at pH 8.0 and 25°); Plasmodium falciparum [Recio 2011]
- 0.0093 mM for 3'-azido-2',3'-dideoxy-UTP (0.02 mM 3'-azido-2',3'-dideoxy-UTP in 0.05 mM bicine, with 5 mM MgCl2, pH and temperature not specified in the publication); Escherichia coli [Palmen 2010]
- 0.01 mM for 1-[2-(tert-butyldiphenylsilyloxyethylamido)-4-trityloxybutyl]uracil (Ki above 0.01 mM, pH and temperature not specified in the publication); Plasmodium falciparum [Baragana 2011]
- 0.0114 mM for dUMP (pH 8.0, 25°C, recombinant enzyme); Campylobacter jejuni [Musso-Buendia 2009]
- 0.012 mM for 5'-tritylamino-3'-fluoro-2',3',5'-trideoxyuridine; Plasmodium falciparum [Nguyen 2005]
- 0.0125 mM for 2',3',5'-trideoxy-3'-fluoro-5'-(tritylamino)uridine (pH 5.7-6.2, recombinant enzyme); Plasmodium falciparum [Whittingham 2005]
- 0.013 mM for 1-[[2-(trityloxy)ethoxy]methyl]pyrimidine-2,4(1H,3H)-dione (mutant enzyme F46A, at pH 8.0 and 25°); Plasmodium falciparum [Recio 2011]
- 0.017 mM for 1-[(2R,5S)-5-([[tert-butyl(diphenyl)silyl]oxy]methyl)-2,5-dihydrofuran-2-yl]pyrimidine-2,4(1H,3H)-dione (mutant enzyme F46A, at pH 8.0 and 25°); Plasmodium falciparum [Recio 2011]
- 0.017 mM for 1-[2-(trityloxy)ethoxymethyl]uracil; Homo sapiens [Nguyen 2006]
- 0.017 mM for 1-[[2-(trityloxy)ethoxy]methyl]pyrimidine-2,4(1H,3H)-dione (in 0.2 M Tris buffer (pH 7.4), 16 mM MgCl2, at 37°C); Homo sapiens [Miyahara 2012]
- 0.018 mM for 2'-deoxyuridine 5'-(alpha,beta-imido)triphosphate (in 0.2 M Tris buffer (pH 7.4), 16 mM MgCl2, at 37°C); Homo sapiens [Miyahara 2012]
- 0.0184 mM for dUMP; Trypanosoma cruzi [McCarthy 2006]
- 0.02 mM for 1-[2-(diethylamido)-4-(tert-butyldiphenylsilyloxy)butyl]uracil (pH and temperature not specified in the publication); Plasmodium falciparum [Baragana 2011]
- 0.02 mM for 2',5'-dideoxy-5'-(tritylamino)uridine (mutant enzyme F46A, at pH 8.0 and 25°); Plasmodium falciparum [Recio 2011]
- 0.0203 mM for 1-[(2R,5S)-5-[(trityloxy)methyl]-2,5-dihydrofuran-2-yl]pyrimidine-2,4(1H,3H)-dione (mutant enzyme F46A, at pH 8.0 and 25°); Plasmodium falciparum [Recio 2011]
- 0.021 mM for 1-[4-hydroxy-2-(trityloxymethyl)butyl]uracil; Homo sapiens [Nguyen 2006]
- 0.023 mM for 1-[2-(azidomethyl)-4-(trityloxy)butyl]uracil; Plasmodium falciparum [Nguyen 2006]
- 0.0231 mM for 1-[N-(3-triphenylmethylaminopropyl)-acetamide]uracil; Plasmodium falciparum [McCarthy 2009]
- 0.025 mM for 1-(3-triphenylsilyloxypropyl)uracil; Homo sapiens [Nguyen 2006]
- 0.026 mM for 2',5'-dideoxyuridine 5'-N-diphenylphosphoramidate; Plasmodium falciparum [Nguyen 2005]
- 0.028 mM for 1-[3-(tritylamino)propyl]pyrimidine-2,4(1H,3H)-dione (mutant enzyme F46A, at pH 8.0 and 25°); Plasmodium falciparum [Recio 2011]
- 0.029 mM for 1-[4-hydroxy-3-[(tritylamino)methyl]butyl]pyrimidine-2,4(1H,3H)-dione (mutant enzyme F46A, at pH 8.0 and 25°); Plasmodium falciparum [Recio 2011]
- 0.035 mM for 1-[6-(tritylamino)hexyl]pyrimidine-2,4(1H,3H)-dione (mutant enzyme F46A, at pH 8.0 and 25°); Plasmodium falciparum [Recio 2011]
- 0.0373 mM for 1-[N-(2-triphenylmethylaminoethyl)-acetamide]uracil; Plasmodium falciparum [McCarthy 2009]
- 0.046 mM for 5'-tritylamino-2',5'-dideoxyuridine; Homo sapiens [Nguyen 2005]
- 0.058 mM for 5'-O-(1-adamantoyl)-2',3'-didehydro-2',3'-dideoxyuridine; Plasmodium falciparum [Nguyen 2005]
- 0.067 mM for 3'-O-tert-butyldimethylsilyl-2',5'-dideoxyuridine 5'-N-diphenylphosphoramidate; Plasmodium falciparum [Nguyen 2005]
- 0.0718 mM for dUTP-Mn2+ (pH 7.0, 25°C, recombinant enzyme); Plasmodium falciparum [Quesada-Soriano 2008]
- 0.073 mM for 1-(3-tert-butyldimethylsilyloxypropyl)uracil; Homo sapiens, Plasmodium falciparum [Nguyen 2006]
- 0.074 mM for 1-[4-acetoxy-3-(tritylaminomethyl)butyl]uracil; Homo sapiens [Nguyen 2006]
- 0.082 mM for 5'-O-sulfamoylcarbamoyl-2',3'-didehydro-2',3'-dideoxyuridine; Plasmodium falciparum [Nguyen 2005]
- 0.087 mM for 1-(3-trityloxypropyl)uracil; Plasmodium falciparum [Nguyen 2006]
- 0.088 mM for 3'-O-tert-butyldimethylsilyl-5'-O-sulfamoyl-2'-deoxyuridine; Plasmodium falciparum [Nguyen 2005]
- 0.089 mM for 5'-tert-butyldiphenylsilyloxy-2',3'-dideoxy-3'-fluorouridine; Plasmodium falciparum [Nguyen 2005]
- 0.092 mM for dUTP-Co2+ (pH 7.0, 25°C, recombinant enzyme); Plasmodium falciparum [Quesada-Soriano 2008]
- 0.0955 mM for dUTP-Mg2+ (pH 7.0, 25°C, recombinant enzyme); Plasmodium falciparum [Quesada-Soriano 2008]
- 0.098 mM for 1-[2-(N-benzyloxycarbonylpiperazinamido)-4-(tert-butyldiphenylsilyloxy)butyl]uracil (pH and temperature not specified in the publication); Plasmodium falciparum [Baragana 2011]
- 0.099 mM for 2',3'-didehydro-2',3'-dideoxyuridine 5'-diphenyl phosphate; Plasmodium falciparum [Nguyen 2005]
- 0.099 mM for dUMP (pH 7.0, 25°C); Plasmodium falciparum [Quesada-Soriano 2008]
- 0.115 mM for dUTP (pH 7.0, 25°C, recombinant enzyme); Plasmodium falciparum [Quesada-Soriano 2008]
- 0.121 mM for dUTP (pH 7.0, 25°C, recombinant enzyme, without NaCl, presence of EDTA); Plasmodium falciparum [Quesada-Soriano 2008]
- 0.135 mM for 2'-deoxyuracil 5'-diphenyl phosphate (pH 8.0, 25°C); Homo sapiens [Musso-Buendia 2009]
- 0.156 mM for 3-[5-(trityloxy)tetrahydrofuran-2-yl]pyridine-2,6(1H,3H)-dione (pH 8.0, 25°C); Homo sapiens [Musso-Buendia 2009]
- 0.189 mM for 5'-pentanoylamino-2',5'-dideoxyuridine; Plasmodium falciparum [Nguyen 2005]
- 0.225 mM for 2',3'-dideoxy-3'-fluoro-5'-O-trityluridine (mutant enzyme F46A, at pH 8.0 and 25°); Plasmodium falciparum [Recio 2011]
- 0.2271 mM for 2'-deoxy-5'-O-[tris(1-methylethoxy)silyl]uridine (pH 5.7-6.2, recombinant enzyme); Plasmodium falciparum [Whittingham 2005]
- 0.232 mM for 3'-O-tert-butyldimethylsilyl-2',5'-dideoxyuridine 5'-N-diphenylphosphoramidate; Homo sapiens [Nguyen 2005]
- 0.26 mM for 1-[2-(hydroxymethyl)-4-(trityloxy)butyl]uracil; Homo sapiens [Nguyen 2006]
- 0.298 mM for 5'-adamantoyl-3'-methyl-2',3'-dideoxyuracil (pH 8.0, 25°C); Homo sapiens [Musso-Buendia 2009]
- 0.298 mM for 5'-O-(1-adamantoyl)-2',3'-didehydro-2',3'-dideoxyuridine; Homo sapiens [Nguyen 2005]
- 0.304 mM for 5'-tritylamino-2',5'-dideoxyuridine; Leishmania major [Nguyen 2005]
- 0.313 mM for 1-(3-trityloxypropyl)uracil; Homo sapiens [Nguyen 2006]
- 0.324 mM for 3'-O-tert-butyldimethylsilyl-5'-O-sulfamoyl-2'-deoxyuridine; Homo sapiens [Nguyen 2005]
- 0.35 mM for 5'-hexadecanoyl-3'-methyl-2',3'-dideoxyuracil (pH 8.0, 25°C); Homo sapiens [Musso-Buendia 2009]
- 0.35 mM for 5'-O-triphenylsilyl-2',3'-didehydro-2',3'-dideoxyuridine; Leishmania major [Nguyen 2005]
- 0.406 mM for 2',3'-dideoxy-3'-fluoro-5'-O-trityluridine (mutant enzyme I117A, at pH 8.0 and 25°); Plasmodium falciparum [Recio 2011]
- 0.433 mM for 5'-O-(1-adamantoyl)-2',3'-didehydro-2',3'-dideoxyuridine; Leishmania major [Nguyen 2005]
- 0.5 mM for Cu2+; Homo sapiens [Williams 1979]
- 0.547 mM for 5'-adamantoyl-3'-methyl-2',3'-dideoxyuracil (pH 8.0, 25°C, recombinant enzyme); Homo sapiens [Musso-Buendia 2009]
- 0.799 mM for 5'-O-sulfamoylcarbamoyl-2',3'-didehydro-2',3'-dideoxyuridine; Homo sapiens [Nguyen 2005]
- 0.805 mM for 5'-(2,2-dimethyl-1,1-diphenylpropan-1-yl)-2'-deoxyuracil (pH 8.0, 25°C); Homo sapiens [Musso-Buendia 2009]
- 0.807 mM for 5'-(2,2-dimethyl-1,1-diphenylpropan-1-yl)-3'-methyl-2',3'-dideoxyuracil (pH 8.0, 25°C); Homo sapiens [Musso-Buendia 2009]
- 0.808 mM for 5'-tert-butyldiphenylsilyloxy-2',3'-dideoxy-3'-fluorouridine; Homo sapiens [Nguyen 2005]
- 0.908 mM for 2'-deoxy-5'-triphenylmethanyluracil (pH 8.0, 25°C); Homo sapiens [Musso-Buendia 2009]
- 0.909 mM for 5'-O-triphenylsilyl-2'-deoxyuridine; Homo sapiens [Nguyen 2005]
- 0.975 mM for 5'-O-triphenylsilyl-2',3'-dideoxy-3'-fluorouridine; Plasmodium falciparum [Nguyen 2005]
- 1 mM for 1-(5-triphenylsilyloxypentyl)uracil (above); Homo sapiens [Nguyen 2006]
- 1 mM for 1-(5-tritylaminopentyl)uracil (above); Homo sapiens [Nguyen 2006]
- 1 mM for 1-(5-trityloxypentyl)uracil (above); Homo sapiens [Nguyen 2006]
- 1 mM for 1-[(E)-4-trityloxy-2-butenyl]uracil (above); Homo sapiens [Nguyen 2006]
- 1 mM for 1-[2-(azidomethyl)-4-(trityloxy)butyl]uracil (above); Homo sapiens [Nguyen 2006]
- 1 mM for 1-[4-(tert-butoxycarbonylamino)-3-(trityloxymethyl)butyl]uracil (above); Homo sapiens [Nguyen 2006]
- 1 mM for 1-[N-(4-triphenylmethylaminobutyl)-acetamide]uracil (above); Plasmodium falciparum [McCarthy 2009]
- 1 mM for 1-[N-(triphenylmethyl) diaminodi(n-propyl) acetamide]uracil (above); Plasmodium falciparum [McCarthy 2009]
- 1 mM for 1-[N-(triphenylmethylaminoethyl)-N-(aminoethyl) acetamide]uracil (above); Plasmodium falciparum [McCarthy 2009]
- 1 mM for 1-[N-hydroxyethyl-N-(triphenylmethylamino) ethyl-acetamide]uracil (above); Plasmodium falciparum [McCarthy 2009]
- 1 mM for 2',3'-didehydro-2',3'-dideoxyuridine 5'-diphenyl phosphate (above); Homo sapiens, Leishmania major [Nguyen 2005]
- 1 mM for 2',5'-dideoxyuridine 5'-N-diphenylphosphoramidate (above); Homo sapiens, Leishmania major [Nguyen 2005]
- 1 mM for 3'-O-tert-butyldimethylsilyl-2',5'-dideoxyuridine 5'-N-diphenylphosphoramidate (above); Leishmania major [Nguyen 2005]
- 1 mM for 3'-O-tert-butyldimethylsilyl-5'-O-sulfamoyl-2'-deoxyuridine (above); Leishmania major [Nguyen 2005]
- 1 mM for 5'-O-sulfamoylcarbamoyl-2',3'-didehydro-2',3'-dideoxyuridine (above); Leishmania major [Nguyen 2005]
- 1 mM for 5'-O-triphenylsilyl-2',3'-didehydro-2',3'-dideoxyuridine (above); Homo sapiens [Nguyen 2005]
- 1 mM for 5'-O-triphenylsilyl-2',3'-dideoxy-3'-fluorouridine (above); Homo sapiens, Leishmania major [Nguyen 2005]
- 1 mM for 5'-O-triphenylsilyl-2'-deoxyuridine (above); Leishmania major [Nguyen 2005]
- 1 mM for 5'-pentanoylamino-2',5'-dideoxyuridine (above); Homo sapiens, Leishmania major [Nguyen 2005]
- 1 mM for 5'-tert-butyldiphenylsilyloxy-2',3'-dideoxy-3'-fluorouridine (above); Leishmania major [Nguyen 2005]
- 1 mM for 5'-tritylamino-3'-fluoro-2',3',5'-trideoxyuridine (above); Homo sapiens, Leishmania major [Nguyen 2005]
- 1 mM for N-[3-(tert-butyl diphenyl silanyloxy)-propyl]-2-uracil acetamide (above); Plasmodium falciparum [McCarthy 2009]
- 1 mM for N-[4-(tert-butyl diphenyl silanyloxy)-butyl]-2-uracil acetamide (above); Plasmodium falciparum [McCarthy 2009]
- 2.5 mM for 5'-O-(4,4'-dimethoxytrityl)-2'-deoxyuridine (25°C); Trypanosoma cruzi [Bernier-Villamor 2002]
- for 2'-deoxy-5'-phenylmethylaminouracil (above 1 mM, pH 8.0, 25°C); Homo sapiens [Musso-Buendia 2009]
- for 5'-(2,2-dimethyl-1,1-diphenylpropan-1-yl)-2',3'-dideoxyuracil (above 1 mM, pH 8.0, 25°C); Homo sapiens [Musso-Buendia 2009]
- for 5'-(2,3,3-trimethylbutan-2-yl)-3'-methyl-2',3'-dideoxyuracil (above 1 mM, pH 8.0, 25°C); Homo sapiens [Musso-Buendia 2009]
- for 5'-(2,4-dimethyl-3-(1-methylethyl)pentan-3-yl)-2'-deoxyuracil (above 1 mM, pH 8.0, 25°C); Homo sapiens [Musso-Buendia 2009]

IC50:
- IC50 values of the inhibitor cytotoxicity assay on rat LC6 cells, overview; Trypanosoma cruzi [McCarthy 2006]
- 0.000026 mM for (E)-3-(2,2-difluoroethoxy)-N-(7-(2,4-dioxo-3,4-dihydropyrimidin-1(2H)-yl)-2-methylhept-5-en-2-yl)benzenesulfonamide (in 0.2 M Tris buffer (pH 7.4), 16 mM MgCl2, at 37°C); Homo sapiens [Miyahara 2012]
- 0.000028 mM for (E)-3-(cyclopropylmethoxy)-N-(7-(2,4-dioxo-3,4-dihydropyrimidin-1(2H)-yl)-2-methylhept-5-en-2-yl)benzenesulfonamide (in 0.2 M Tris buffer (pH 7.4), 16 mM MgCl2, at 37°C); Homo sapiens [Miyahara 2012]
- 0.00003 mM for Stl repressor protein from Staphylococcus aureus (at pH 7.5 and 20°C); Drosophila melanogaster [Benedek 2018]
- 0.000031 mM for 3-(cyclopentyloxy)-N-(2-(4-((2,4-dioxo-3,4-dihydropyrimidin-1(2H)-yl)methyl)phenyl)propan-2-yl)-benzenesulfonamide (in 0.2 M Tris buffer (pH 7.4), 16 mM MgCl2, at 37°C); Homo sapiens [Miyahara 2012]
- 0.000033 mM for (E)-3-(cyclopentyloxy)-N-(7-(2,4-dioxo-3,4-dihydropyrimidin-1(2H)-yl)-2-methylhept-5-en-2-yl)benzenesulfonamide (in 0.2 M Tris buffer (pH 7.4), 16 mM MgCl2, at 37°C); Homo sapiens [Miyahara 2012]
- 0.000035 mM for 3-(cyclopropylmethoxy)-N-[5-[(2,4-dioxo-3,4-dihydropyrimidin-1(2H)-yl)methoxy]-2-methylpentan-2-yl]benzenesulfonamide (in 0.2 M Tris buffer (pH 7.4), 16 mM MgCl2, at 37°C); Homo sapiens [Miyahara 2012]
- 0.000039 mM for (R,E)-N-(1-(3-(cyclopropylmethoxy)phenyl)ethyl)-5-(2,4-dioxo-3,4-dihydropyrimidin-1(2H)-yl)pent-3-ene-1-sulfonamide (in 0.2 M Tris buffer (pH 7.4), 16 mM MgCl2, at 37°C); Homo sapiens [Miyahara 2012]
- 0.00004 mM for N-[(1R)-1-[3-(cyclopropylmethoxy)phenyl]ethyl]-3-[(2,4-dioxo-3,4-dihydropyrimidin-1(2H)-yl)methoxy]propane-1-sulfonamide (in 0.2 M Tris buffer (pH 7.4), 16 mM MgCl2, at 37°C); Homo sapiens [Miyahara 2012]
- 0.000041 mM for (R,E)-N-(1-(3-(cyclopentyloxy)phenyl)ethyl)-5-(2,4-dioxo-3,4-dihydropyrimidin-1(2H)-yl)pent-3-ene-1-sulfonamide (in 0.2 M Tris buffer (pH 7.4), 16 mM MgCl2, at 37°C); Homo sapiens [Miyahara 2012]
- 0.000073 mM for 3-(2,2-difluoroethoxy)-N-(2-(4-((2,4-dioxo-3,4-dihydropyrimidin-1(2H)-yl)methyl)phenyl)propan-2-yl)-benzenesulfonamide (in 0.2 M Tris buffer (pH 7.4), 16 mM MgCl2, at 37°C); Homo sapiens [Miyahara 2012]
- 0.000073 mM for 3-(cyclopropylmethoxy)-N-(2-(4-((2,4-dioxo-3,4-dihydropyrimidin-1(2H)-yl)methyl)phenyl)propan-2-yl)-benzenesulfonamide (in 0.2 M Tris buffer (pH 7.4), 16 mM MgCl2, at 37°C); Homo sapiens [Miyahara 2012]
- 0.000082 mM for (R,E)-N-(1-(3-(2,2-difluoroethoxy)phenyl)ethyl)-5-(2,4-dioxo-3,4-dihydropyrimidin-1(2H)-yl)pent-3-ene-1-sulfonamide (in 0.2 M Tris buffer (pH 7.4), 16 mM MgCl2, at 37°C); Homo sapiens [Miyahara 2012]
- 0.00015 mM for 1-[4-[(2S)-2-(diphenylmethyl)pyrrolidin-1-yl]-4-oxobutyl]pyrimidine-2,4(1H,3H)-dione (in 0.2 M Tris buffer (pH 7.4), 16 mM MgCl2, at 37°C); Homo sapiens [Miyakoshi 2012]
- 0.00023 mM for 1-[4-[(2S)-2-[hydroxy[di(thiophen-3-yl)]methyl]pyrrolidin-1-yl]-4-oxobutyl]pyrimidine-2,4(1H,3H)-dione (in 0.2 M Tris buffer (pH 7.4), 16 mM MgCl2, at 37°C); Homo sapiens [Miyakoshi 2012]
- 0.00028 mM for 1-[3-([(2S)-2-[bis(3-fluorophenyl)(hydroxy)methyl]pyrrolidin-1-yl]sulfonyl)propyl]pyrimidine-2,4(1H,3H)-dione (in 0.2 M Tris buffer (pH 7.4), 16 mM MgCl2, at 37°C); Homo sapiens [Miyakoshi 2012]
- 0.00031 mM for 1-[3-([(2S)-2-[bis(4-fluorophenyl)(hydroxy)methyl]pyrrolidin-1-yl]sulfonyl)propyl]pyrimidine-2,4(1H,3H)-dione (in 0.2 M Tris buffer (pH 7.4), 16 mM MgCl2, at 37°C); Homo sapiens [Miyakoshi 2012]
- 0.00034 mM for (E)-N-(7-(2,4-dioxo-3,4-dihydropyrimidin-1(2H)-yl)-2-methylhept-5-en-2-yl)-3-methoxybenzenesulfonamide (in 0.2 M Tris buffer (pH 7.4), 16 mM MgCl2, at 37°C); Homo sapiens [Miyahara 2012]
- 0.00034 mM for N-[2-[3-(cyclopropylmethoxy)phenyl]propan-2-yl]-3-[(2,4-dioxo-3,4-dihydropyrimidin-1(2H)-yl)methoxy]propane-1-sulfonamide (in 0.2 M Tris buffer (pH 7.4), 16 mM MgCl2, at 37°C); Homo sapiens [Miyahara 2012]
- 0.00035 mM for 1-(4-[(2S)-2-[bis(3-fluorophenyl)(hydroxy)methyl]pyrrolidin-1-yl]-4-oxobutyl)pyrimidine-2,4(1H,3H)-dione (in 0.2 M Tris buffer (pH 7.4), 16 mM MgCl2, at 37°C); Homo sapiens [Miyakoshi 2012]
- 0.00041 mM for (R)-N-(1-(3-(2,2-difluoroethoxy)phenyl)ethyl)-4-((2,4-dioxo-3,4-dihydropyrimidin-1(2H)-yl)methyl)benzenesulfonamide (in 0.2 M Tris buffer (pH 7.4), 16 mM MgCl2, at 37°C); Homo sapiens [Miyahara 2012]
- 0.00043 mM for (R)-N-(1-(3-(cyclopentyloxy)phenyl)ethyl)-4-((2,4-dioxo-3,4-dihydropyrimidin-1(2H)-yl)methyl)benzenesulfonamide (in 0.2 M Tris buffer (pH 7.4), 16 mM MgCl2, at 37°C); Homo sapiens [Miyahara 2012]
- 0.00058 mM for 1-(4-[(2S)-2-[bis(3-chlorophenyl)(hydroxy)methyl]pyrrolidin-1-yl]-4-oxobutyl)pyrimidine-2,4(1H,3H)-dione (in 0.2 M Tris buffer (pH 7.4), 16 mM MgCl2, at 37°C); Homo sapiens [Miyakoshi 2012]
- 0.0006 mM for 1-(4-[(2S)-2-[bis(4-fluorophenyl)(hydroxy)methyl]pyrrolidin-1-yl]-4-oxobutyl)pyrimidine-2,4(1H,3H)-dione (in 0.2 M Tris buffer (pH 7.4), 16 mM MgCl2, at 37°C); Homo sapiens [Miyakoshi 2012]
- 0.00082 mM for (R)-N-(1-(3-(cyclopropylmethoxy)phenyl)ethyl)-4-((2,4-dioxo-3,4-dihydropyrimidin-1(2H)-yl)methyl)-benzenesulfonamide (in 0.2 M Tris buffer (pH 7.4), 16 mM MgCl2, at 37°C); Homo sapiens [Miyahara 2012]
- 0.001 mM for 1-(3-[[(2S)-2-[hydroxy[bis(2-methoxyphenyl)]methyl]pyrrolidin-1-yl]sulfonyl]propyl)pyrimidine-2,4(1H,3H)-dione (IC50 above 0.001 mM, in 0.2 M Tris buffer (pH 7.4), 16 mM MgCl2, at 37°C); Homo sapiens [Miyakoshi 2012]
- 0.001 mM for 1-(3-[[(2S)-2-[hydroxy[bis(3-methoxyphenyl)]methyl]pyrrolidin-1-yl]sulfonyl]propyl)pyrimidine-2,4(1H,3H)-dione (IC50 above 0.001 mM, in 0.2 M Tris buffer (pH 7.4), 16 mM MgCl2, at 37°C); Homo sapiens [Miyakoshi 2012]
- 0.001 mM for 1-(4-[(2S)-2-[bis(4-chlorophenyl)(hydroxy)methyl]pyrrolidin-1-yl]-4-oxobutyl)pyrimidine-2,4(1H,3H)-dione (IC50 above 0.001 mM, in 0.2 M Tris buffer (pH 7.4), 16 mM MgCl2, at 37°C); Homo sapiens [Miyakoshi 2012]
- 0.001 mM for 1-[3-[(2S)-2-(diphenylmethyl)pyrrolidin-1-yl]-3-oxopropyl]pyrimidine-2,4(1H,3H)-dione (IC50 above 0.001 mM, in 0.2 M Tris buffer (pH 7.4), 16 mM MgCl2, at 37°C); Homo sapiens [Miyakoshi 2012]
- 0.001 mM for 1-[4-[(2S)-2-[bis[2-(benzyloxy)phenyl](hydroxy)methyl]pyrrolidin-1-yl]-4-oxobutyl]pyrimidine-2,4(1H,3H)-dione (IC50 above 0.001 mM, in 0.2 M Tris buffer (pH 7.4), 16 mM MgCl2, at 37°C); Homo sapiens [Miyakoshi 2012]
- 0.001 mM for 1-[4-[(2S)-2-[bis[3-(benzyloxy)phenyl](hydroxy)methyl]pyrrolidin-1-yl]-4-oxobutyl]pyrimidine-2,4(1H,3H)-dione (IC50 above 0.001 mM, in 0.2 M Tris buffer (pH 7.4), 16 mM MgCl2, at 37°C); Homo sapiens [Miyakoshi 2012]
- 0.001 mM for 1-[4-[(2S)-2-[bis[4-(benzyloxy)phenyl](hydroxy)methyl]pyrrolidin-1-yl]-4-oxobutyl]pyrimidine-2,4(1H,3H)-dione (IC50 above 0.001 mM, in 0.2 M Tris buffer (pH 7.4), 16 mM MgCl2, at 37°C); Homo sapiens [Miyakoshi 2012]
- 0.0011 mM for 2'-deoxy-5'-O-(triphenylsilyl)uridine (activity against the parasites with IC50: 0.0011 mM); Plasmodium falciparum [Whittingham 2005]
- 0.0011 mM for 4-(2,4-dioxo-3,4-dihydropyrimidin-1(2H)-yl)-N-(2-hydroxy-2,2-diphenylethyl)-N-methylbutanamide (in 0.2 M Tris buffer (pH 7.4), 16 mM MgCl2, at 37°C); Homo sapiens [Miyakoshi 2012]
- 0.00127 mM for N-(2-(4-((2,4-dioxo-3,4-dihydropyrimidin-1(2H)-yl)methyl)-phenyl)propan-2-yl)-3-methoxybenzenesulfonamide (in 0.2 M Tris buffer (pH 7.4), 16 mM MgCl2, at 37°C); Homo sapiens [Miyahara 2012]
- 0.0013 mM for 4-(2,4-dioxo-3,4-dihydropyrimidin-1(2H)-yl)-N-(2,2-diphenylethyl)-N-methylbutanamide (in 0.2 M Tris buffer (pH 7.4), 16 mM MgCl2, at 37°C); Homo sapiens [Miyakoshi 2012]
- 0.0016 mM for (E)-N-(7-(2,4-dioxo-3,4-dihydropyrimidin-1(2H)-yl)-2-methylhept-5-en-2-yl)benzenesulfonamide (in 0.2 M Tris buffer (pH 7.4), 16 mM MgCl2, at 37°C); Homo sapiens [Miyahara 2012]
- 0.0018 mM for N-(2-(4-((2,4-dioxo-3,4-dihydropyrimidin-1(2H)-yl)methyl)-phenyl)propan-2-yl)benzenesulfonamide (in 0.2 M Tris buffer (pH 7.4), 16 mM MgCl2, at 37°C); Homo sapiens [Miyahara 2012]
- 0.002 mM for 2',3'-dideoxy-3'-fluoro-5'-O-trityluridine (activity against the parasites with IC50: 0.0020 mM, binding structure involving Tyr112, Ile117, Ile108, and Asn103, overview); Plasmodium falciparum [Whittingham 2005]
- 0.0025 mM for 1-[N-(3-triphenylmethylaminopropyl)-acetamide]uracil; Plasmodium falciparum [McCarthy 2009]
- 0.0025 mM for 4-(2,4-dioxo-3,4-dihydropyrimidin-1(2H)-yl)-N-(1-hydroxy-2-methyl-1,1-diphenylpropan-2-yl)butanamide (in 0.2 M Tris buffer (pH 7.4), 16 mM MgCl2, at 37°C); Homo sapiens [Miyakoshi 2012]
- 0.0029 mM for 1-[N-(4-triphenylmethylaminobutyl)-acetamide]uracil (above); Plasmodium falciparum [McCarthy 2009]
- 0.0037 mM for N-[4-(tert-butyl diphenyl silanyloxy)-butyl]-2-uracil acetamide (above); Plasmodium falciparum [McCarthy 2009]
- 0.0039 mM for 1-[N-(triphenylmethyl) diaminodi(n-propyl) acetamide]uracil (above); Plasmodium falciparum [McCarthy 2009]
- 0.0039 mM for N-[5-[(2,4-dioxo-3,4-dihydropyrimidin-1(2H)-yl)methoxy]-2-methylpentan-2-yl]benzenesulfonamide (in 0.2 M Tris buffer (pH 7.4), 16 mM MgCl2, at 37°C); Homo sapiens [Miyahara 2012]
- 0.0042 mM for 1-[N-(2-triphenylmethylaminoethyl)-acetamide]uracil; Plasmodium falciparum [McCarthy 2009]
- 0.0045 mM for 1-[N-(triphenylmethylaminoethyl)-N-(aminoethyl) acetamide]uracil (above); Plasmodium falciparum [McCarthy 2009]
- 0.0045 mM for 2',5'-dideoxy-5'-(tritylamino)uridine (activity against the parasites with IC50: 0.0045 mM); Plasmodium falciparum [Whittingham 2005]
- 0.0046 mM for N-[3-(tert-butyl diphenyl silanyloxy)-propyl]-2-uracil acetamide (above); Plasmodium falciparum [McCarthy 2009]
- 0.0053 mM for 2',3',5'-trideoxy-3'-fluoro-5'-(tritylamino)uridine (activity against the parasites with IC50: 0.0053 mM); Plasmodium falciparum [Whittingham 2005]
- 0.006 mM for 2'-deoxy-5'-O-trityluridine (activity against the parasites with IC50: 0.006 mM); Plasmodium falciparum [Whittingham 2005]
- 0.0073 mM for 1-[3-(4-benzylpiperidin-1-yl)-3-oxopropyl]pyrimidine-2,4(1H,3H)-dione (in 0.2 M Tris buffer (pH 7.4), 16 mM MgCl2, at 37°C); Homo sapiens [Miyakoshi 2012]
- 0.0094 mM for 1-[3-([(2R)-2-[hydroxy(diphenyl)methyl]pyrrolidin-1-yl]sulfonyl)propyl]pyrimidine-2,4(1H,3H)-dione (in 0.2 M Tris buffer (pH 7.4), 16 mM MgCl2, at 37°C); Homo sapiens [Miyakoshi 2012]
- 0.01 mM for (R)-1-(4-(2-(hydroxydiphenylmethyl)-pyrrolidin-1-yl)-4-oxobutyl)pyrimidine-2,4(1H,3H)-dione (in 0.2 M Tris buffer (pH 7.4), 16 mM MgCl2, at 37°C); Homo sapiens [Miyakoshi 2012]
- 0.013 mM for 2'-deoxy-5'-O-[tris(1-methylethoxy)silyl]uridine (activity against the parasites with IC50: 0.013 mM); Plasmodium falciparum [Whittingham 2005]
- 0.015 mM for 2'-deoxyuridine 5'-(alpha,beta-imido)triphosphate (in 0.2 M Tris buffer (pH 7.4), 16 mM MgCl2, at 37°C); Homo sapiens [Miyakoshi 2012]
- 0.016 mM for 4-(2,4-dioxo-3,4-dihydropyrimidin-1(2H)-yl)-N-(2,2-diphenylethyl)butanamide (in 0.2 M Tris buffer (pH 7.4), 16 mM MgCl2, at 37°C); Homo sapiens [Miyakoshi 2012]
- 0.021 mM for 4-(2,4-dioxo-3,4-dihydropyrimidin-1(2H)-yl)-N-(2-methyl-4-phenylbutan-2-yl)butanamide (in 0.2 M Tris buffer (pH 7.4), 16 mM MgCl2, at 37°C); Homo sapiens [Miyakoshi 2012]
- 0.022 mM for 3-(2,4-dioxo-3,4-dihydropyrimidin-1(2H)-yl)-N-(3-ethylhexan-3-yl)propanamide (in 0.2 M Tris buffer (pH 7.4), 16 mM MgCl2, at 37°C); Homo sapiens [Miyakoshi 2012]
- 0.03 mM for 1-[3-(4-benzylpiperidin-1-yl)-3-oxopropyl]pyrimidine-2,4(1H,3H)-dione (IC50 above 0.03 mM, in 0.2 M Tris buffer (pH 7.4), 16 mM MgCl2, at 37°C); Homo sapiens [Miyakoshi 2012]
- 0.03 mM for 3-(2,4-dioxo-3,4-dihydropyrimidin-1(2H)-yl)-N-(2,4,4-trimethylpentan-2-yl)propanamide (IC50 above 0.03 mM, in 0.2 M Tris buffer (pH 7.4), 16 mM MgCl2, at 37°C); Homo sapiens [Miyakoshi 2012]
- 0.03 mM for 3-(2,4-dioxo-3,4-dihydropyrimidin-1(2H)-yl)-N-(2-methylbutan-2-yl)propanamide (IC50 above 0.03 mM, in 0.2 M Tris buffer (pH 7.4), 16 mM MgCl2, at 37°C); Homo sapiens [Miyakoshi 2012]
- 0.03 mM for 3-(2,4-dioxo-3,4-dihydropyrimidin-1(2H)-yl)-N-(2-phenylethyl)propanamide (IC50 above 0.03 mM, in 0.2 M Tris buffer (pH 7.4), 16 mM MgCl2, at 37°C); Homo sapiens [Miyakoshi 2012]
- 0.03 mM for 3-(2,4-dioxo-3,4-dihydropyrimidin-1(2H)-yl)-N-(3-phenylpropyl)propanamide (IC50 above 0.03 mM, in 0.2 M Tris buffer (pH 7.4), 16 mM MgCl2, at 37°C); Homo sapiens [Miyakoshi 2012]
- 0.03 mM for 3-(2,4-dioxo-3,4-dihydropyrimidin-1(2H)-yl)-N-(diphenylmethyl)propanamide (IC50 above 0.03 mM, in 0.2 M Tris buffer (pH 7.4), 16 mM MgCl2, at 37°C); Homo sapiens [Miyakoshi 2012]
- 0.03 mM for 4-(2,4-dioxo-3,4-dihydropyrimidin-1(2H)-yl)-N-(1-hydroxy-2-methylpropan-2-yl)butanamide (IC50 above 0.03 mM, in 0.2 M Tris buffer (pH 7.4), 16 mM MgCl2, at 37°C); Homo sapiens [Miyakoshi 2012]
- 0.03 mM for 4-(2,4-dioxo-3,4-dihydropyrimidin-1(2H)-yl)-N-(2,4,4-trimethylpentan-2-yl)butanamide (in 0.2 M Tris buffer (pH 7.4), 16 mM MgCl2, at 37°C); Homo sapiens [Miyakoshi 2012]
- 0.03 mM for 4-(2,4-dioxo-3,4-dihydropyrimidin-1(2H)-yl)-N-(2-methyl-1-phenylpropan-2-yl)butanamide (IC50 above 0.03 mM, in 0.2 M Tris buffer (pH 7.4), 16 mM MgCl2, at 37°C); Homo sapiens [Miyakoshi 2012]
- 0.03 mM for 4-(2,4-dioxo-3,4-dihydropyrimidin-1(2H)-yl)-N-(2-phenylpropan-2-yl)butanamide (IC50 above 0.03 mM, in 0.2 M Tris buffer (pH 7.4), 16 mM MgCl2, at 37°C); Homo sapiens [Miyakoshi 2012]
- 0.03 mM for 4-(2,4-dioxo-3,4-dihydropyrimidin-1(2H)-yl)-N-(3-ethylpentan-3-yl)butanamide (IC50 above 0.03 mM, in 0.2 M Tris buffer (pH 7.4), 16 mM MgCl2, at 37°C); Homo sapiens [Miyakoshi 2012]
- 0.03 mM for 4-(2,4-dioxo-3,4-dihydropyrimidin-1(2H)-yl)-N-(diphenylmethyl)butanamide (IC50 above 0.03 mM, in 0.2 M Tris buffer (pH 7.4), 16 mM MgCl2, at 37°C); Homo sapiens [Miyakoshi 2012]
- 0.03 mM for 4-(2,4-dioxo-3,4-dihydropyrimidin-1(2H)-yl)-N-[2-methyl-1-(naphthalen-2-yl)propan-2-yl]butanamide (IC50 above 0.03 mM, in 0.2 M Tris buffer (pH 7.4), 16 mM MgCl2, at 37°C); Homo sapiens [Miyakoshi 2012]
- 0.03 mM for 4-(2,4-dioxo-3,4-dihydropyrimidin-1(2H)-yl)-N-phenylbutanamide (IC50 above 0.03 mM, in 0.2 M Tris buffer (pH 7.4), 16 mM MgCl2, at 37°C); Homo sapiens [Miyakoshi 2012]
- 0.03 mM for N,N-dibenzyl-3-(2,4-dioxo-3,4-dihydropyrimidin-1(2H)-yl)propanamide (IC50 above 0.03 mM, in 0.2 M Tris buffer (pH 7.4), 16 mM MgCl2, at 37°C); Homo sapiens [Miyakoshi 2012]
- 0.03 mM for N-benzyl-4-(2,4-dioxo-3,4-dihydropyrimidin-1(2H)-yl)butanamide (IC50 above 0.03 mM, in 0.2 M Tris buffer (pH 7.4), 16 mM MgCl2, at 37°C); Homo sapiens [Miyakoshi 2012]
- 0.074 mM for N-[(2,4-dioxo-3,4-dihydropyrimidin-1(2H)-yl)acetyl]-D-alanyl-L-tyrosine; Trypanosoma cruzi [McCarthy 2006]
- 0.076 mM for N-[(2,4-dioxo-3,4-dihydropyrimidin-1(2H)-yl)acetyl]glycyl-L-tyrosine; Trypanosoma cruzi [McCarthy 2006]
- 0.081 mM for N-[(2,4-dioxo-3,4-dihydropyrimidin-1(2H)-yl)acetyl]-L-alanyl-L-glutamic acid; Trypanosoma cruzi [McCarthy 2006]
- 0.081 mM for N-[(2,4-dioxo-3,4-dihydropyrimidin-1(2H)-yl)acetyl]-L-alanyl-L-glutamine; Trypanosoma cruzi [McCarthy 2006]
- 0.081 mM for N-[(2,4-dioxo-3,4-dihydropyrimidin-1(2H)-yl)acetyl]-L-alanyl-L-lysine; Trypanosoma cruzi [McCarthy 2006]
- 0.083 mM for 1-[N-hydroxyethyl-N-(triphenylmethylamino) ethyl-acetamide]uracil (above); Plasmodium falciparum [McCarthy 2009]
- 0.084 mM for N-[(2,4-dioxo-3,4-dihydropyrimidin-1(2H)-yl)acetyl]-L-alanyl-L-aspartic acid; Trypanosoma cruzi [McCarthy 2006]
- 0.084 mM for N-[(2,4-dioxo-3,4-dihydropyrimidin-1(2H)-yl)acetyl]glycyl-L-lysine; Trypanosoma cruzi [McCarthy 2006]
- 0.087 mM for N-[(2,4-dioxo-3,4-dihydropyrimidin-1(2H)-yl)acetyl]-L-alanyl-L-threonine; Trypanosoma cruzi [McCarthy 2006]
- 0.091 mM for N-[(2,4-dioxo-3,4-dihydropyrimidin-1(2H)-yl)acetyl]glycyl-L-threonine; Trypanosoma cruzi [McCarthy 2006]
- 0.1 mM for N-[(2,4-dioxo-3,4-dihydropyrimidin-1(2H)-yl)acetyl]-L-alanylglycine; Trypanosoma cruzi [McCarthy 2006]
- 0.132 mM for N-[(2,4-dioxo-3,4-dihydropyrimidin-1(2H)-yl)acetyl]glycylglycine; Trypanosoma cruzi [McCarthy 2006]
- 0.3 mM for 1-[[2-(trityloxy)ethoxy]methyl]pyrimidine-2,4(1H,3H)-dione (IC50 above 0.3 mM, in 0.2 M Tris buffer (pH 7.4), 16 mM MgCl2, at 37°C); Homo sapiens [Miyakoshi 2012]

References:
[Williams 1979] Williams, M.V.; Cheng, Y. Human deoxyuridine triphosphate nucleotidohydrolase. Purification and characterization of the deoxyuridine triphosphate nucleotidohydrolase from acute lymphocytic leukemia (1979), J. Biol. Chem., 254, 2897-2901.
[Bernier-Villamor 2002] Bernier-Villamor, V.; Camacho, A.; Hidalgo-Zarco, F.; Perez, J.; Ruiz-Perez, L.M.; Gonzalez-Pacanowska, D. Characterization of deoxyuridine 5'-triphosphate nucleotidohydrolase from Trypanosoma cruzi (2002), FEBS Lett., 526, 147-150.
[Nguyen 2005] Nguyen, C.; Kasinathan, G.; Leal-Cortijo, I.; Musso-Buendia, A.; Kaiser, M.; Brun, R.; Ruiz-Perez, L.M.; Johansson, N.G.; Gonzalez-Pacanowska, D.; Gilbert, I.H. Deoxyuridine triphosphate nucleotidohydrolase as a potential antiparasitic drug target (2005), J. Med. Chem., 48, 5942-5954.
[Nguyen 2006] Nguyen, C.; Ruda, G.F.; Schipani, A.; Kasinathan, G.; Leal, I.; Musso-Buendia, A.; Kaiser, M.; Brun, R.; Ruiz-Perez, L.M.; Sahlberg, B.L.; Johansson, N.G.; Gonzalez-Pacanowska, D.; Gilbert, I.H. Acyclic nucleoside analogues as inhibitors of Plasmodium falciparum dUTPase (2006), J. Med. Chem., 49, 4183-4195.
[Whittingham 2005] Whittingham, J.L.; Leal, I.; Nguyen, C.; Kasinathan, G.; Bell, E.; Jones, A.F.; Berry, C.; Benito, A.; Turkenburg, J.P.; Dodson, E.J.; Perez, L.M.; Wilkinson, A.J.; Johansson, N.G.; Brun, R.; Gilbert, I.H.; Pacanowska, D.G.; Wilson, K.S. dUTPase as a platform for antimalarial drug design: structural basis for the selectivity of a class of nucleoside inhibitors (2005), Structure, 13, 329-338.
[McCarthy 2006] McCarthy, O.K.; Schipani, A.; Buendia, A.M.; Ruiz-Perez, L.M.; Kaiser, M.; Brun, R.; Pacanowska, D.G.; Gilbert, I.H. Design, synthesis and evaluation of novel uracil amino acid conjugates for the inhibition of Trypanosoma cruzi dUTPase (2006), Bioorg. Med. Chem. Lett., 16, 3809-3812.
[Quesada-Soriano 2008] Quesada-Soriano, I.; Leal, I.; Casas-Solvas, J.M.; Vargas-Berenguel, A.; Baron, C.; Ruiz-Perez, L.M.; Gonzalez-Pacanowska, D.; Garcia-Fuentes, L. Kinetic and thermodynamic characterization of dUTP hydrolysis by Plasmodium falciparum dUTPase (2008), Biochim. Biophys. Acta, 1784, 1347-1355.
[McCarthy 2009] McCarthy, O.; Musso-Buendia, A.; Kaiser, M.; Brun, R.; Ruiz-Perez, L.M.; Johansson, N.G.; Pacanowska, D.G.; Gilbert, I.H. Design, synthesis and evaluation of novel uracil acetamide derivatives as potential inhibitors of Plasmodium falciparum dUTP nucleotidohydrolase (2009), Eur. J. Med. Chem., 44, 678-688.
[Musso-Buendia 2009] Musso-Buendia, J.A.; Vidal, A.E.; Kasinthan, G.; Nguyen, C.; Carrero-Lerida, J.; Ruiz-Perez, L.M.; Wilson, K.; Johansson, N.G.; Gilbert, I.H.; Gonzalez-Pacanowska, D. Kinetic properties and inhibition of the dimeric dUTPase-dUDPase from Campylobacter jejuni (2009), J. Enzyme Inhib. Med. Chem., 24, 111-116.
[Palmen 2010] Palmen, L.G.; Kvassman, J.O. Differential inhibition of homotrimeric dUTPases by the 3-azido derivative of dideoxy-UTP (2010), J. Enzyme Inhib. Med. Chem., 25, 146-150.
[Baragana 2011] Baragana, B.; McCarthy, O.; Sanchez, P.; Bosch-Navarrete, C.; Kaiser, M.; Brun, R.; Whittingham, J.L.; Roberts, S.M.; Zhou, X.X.; Wilson, K.S.; Johansson, N.G.; Gonzalez-Pacanowska, D.; Gilbert, I.H. beta-Branched acyclic nucleoside analogues as inhibitors of Plasmodium falciparum dUTPase (2011), Bioorg. Med. Chem., 19, 2378-2391.
[Recio 2011] Recio, E.; Musso-Buendia, A.; Vidal, A.E.; Ruda, G.F.; Kasinathan, G.; Nguyen, C.; Ruiz-Perez, L.M.; Gilbert, I.H.; Gonzalez-Pacanowska, D. Site-directed mutagenesis provides insights into the selective binding of trityl derivatives to Plasmodium falciparum dUTPase (2011), Eur. J. Med. Chem., 46, 3309-3314.
[Miyakoshi 2012] Miyakoshi, H.; Miyahara, S.; Yokogawa, T.; Chong, K.T.; Taguchi, J.; Endoh, K.; Yano, W.; Wakasa, T.; Ueno, H.; Takao, Y.; Nomura, M.; Shuto, S.; Nagasawa, H.; Fukuoka, M. Synthesis and discovery of N-carbonylpyrrolidine- or N-sulfonylpyrrolidine-containing uracil derivatives as potent human deoxyuridine triphosphatase inhibitors (2012), J. Med. Chem., 55, 2960-2969.
[Miyahara 2012] Miyahara, S.; Miyakoshi, H.; Yokogawa, T.; Chong, K.T.; Taguchi, J.; Muto, T.; Endoh, K.; Yano, W.; Wakasa, T.; Ueno, H.; Takao, Y.; Fujioka, A.; Hashimoto, A.; Itou, K.; Yamamura, K.; Nomura, M.; Nagasawa, H.; Shuto, S.; Fukuoka, M. Discovery of highly potent human deoxyuridine triphosphatase inhibitors based on the conformation restriction strategy (2012), J. Med. Chem., 55, 5483-5496.
[Benedek 2018] Benedek, A.; Poeloeskei, I.; Ozohanics, O.; Vekey, K.; Vertessy, B.G. The Stl repressor from Staphylococcus aureus is an efficient inhibitor of the eukaryotic fruitfly dUTPase (2018), FEBS Open Bio, 8, 158-167 .